MNXR207195: reaction in the MetaNetX namespace

Reaction: L-citrulline [side 1] + Na(+) [side 2] + L-tyrosine [side 2] = L-citrulline [side 2] + Na(+) [side 1] + L-tyrosine [side 1]
Mass and charge balanced. Transport between compartments.

The same reaction in each source database:
- VMH r1951: Sodium [extracellular] + L-citrulline [cytosol] + L-tyrosine [extracellular] => Sodium [cytosol] + L-tyrosine [cytosol] + L-citrulline [extracellular]
